Characterised fungal biosynthetic genes: arthripenoids (FunBGCs)

Organism: Arthrinium sp. NF2194

Genes, in cluster order
- atnB (AYO60875.1; 266 aa, +): short-chain dehydrogenase/reductase AtnB